# Obsessive-Compulsive Disorder
Organism: Homo sapiens
Source: DisGeNet, disease

Members (7):
- BDNF, CCKBR, HOXB8, HTR1D, HTR2A, SLC6A4, SLITRK5